Caption: Metabolic potential of Asgard archaea, DPANN archaea, Parcubacteria and Bathyarchaeota in the Shark Bay systems. A metabolic map summarising the genomic potential and metabolic capacities of MAGs affiliated with a Asgard archaea MAGs, b DPANN archaea MAGs, c Parcubacteria MAGs and d Bathyarchaeota (TACK) MAGs. Different colors represent different metabolisms; Purple: central carbon metabolisms; light green: nucleoside salvaging pathway; green: nitrogen metabolism; blue: sulfur metabolism; grey: Wood-Ljungdahl pathway; orange: isoprenoid biosynthesis pathway; hexagons: hydrogenases. Dashed arrows indicate genes that are absent. TCA tricarboxylic acid cycle, THF tetrahydrofolate, THMPT tetrahydromethanopterin, WL pathway Wood-Ljungdahl pathway, PAPS 3′-phosphoadenylyl sulfate, APS adenylyl sulfate, MVA mevalonate. More details can be found in Additional File -: Figure S6-14
Paper: Microbial dark matter filling the niche in hypersaline microbial mats. Hon Lun Wong, et al. Microbiome. 2020;8:135. PMC7495880, F4
Pathway figure: Metabolic potential of Asgard archaea, DPANN archaea, Parcubacteria and Bathyarchaeota in the Shark Bay systems
